Type: protein
Organism: Homo sapiens

Targets:
- [this protein] up-regulates the activity of CUL3 by binding. PMID 18680552
- [this protein] down-regulates the quantity of ATG16L1 by ubiquitination. PMID 30770803

Regulator: GAN
Identifier: Q9H2C0
Protein name: Gigaxonin